Pathway figure: DIETARY HYPERGLYCEMIA, GLYCEMIC INDEX AND METABOLIC RETINAL DISEASES
Paper: PMC4005015
Text mining of the figure suggests these Homo sapiens genes: VHL, PDK1, LDHA
